Relations of Homo sapiens CBLIF in Comparative Toxicogenomics Database, through Pathway Commons
Pathway Commons computed the links between genes from records about chemicals. Many just mean that two genes share a chemical or a treatment in the cited papers.

CBLIF catalyses a step that follows the step catalysed by CAT [PMID 11678602, 11750760]; DCXR [PMID 11750760, 28595002]; FMR1 [PMID 11750760, 27385396]; HRAS [PMID 11750760, 14971653]; MT3 [PMID 11750760, 17389590]; POR [PMID 11750760, 21215309]; XDH [PMID 7929072, 11750760].
CBLIF controls consumption of hydroxyl [PMID 11750760].
CBLIF is affected by CGP 52608 [PMID 28238834]; Zinc deficiency [PMID 16979875]; all-trans-retinoic acid [PMID 31600526]; aristolochic acid A [PMID 33212167]; benzo[a]pyrene [PMID 27901495]; cadmium atom [PMID 24376830]; phorbol 13-acetate 12-myristate [PMID 16979875].
CBLIF is in a complex with RORA.